PXN (paxillin)
Signalling relations curated in SPIKE. Organism: Homo sapiens.

Member of: focal adhesion (complex)
Upstream: PAK1 activates (+) PXN by phosphorylation [Nayal 2006, PMID 16717130] [Ching 2007, PMID 17440071]
Upstream: CASP3 inhibits (-) PXN by proteolytic processing [Chay 2002, PMID 11825902] [Shim 2001, PMID 11511102] [Lesay 2001, PMID 11447317]
Upstream: PTPN11 inhibits (-) PXN by dephosphorylation [Ren 2004, PMID 14665621]
Upstream: ABL1 activates (+) PXN by phosphorylation [ 0, PMID 11695992] [Colicelli 2010, PMID 20841568]
Downstream: PXN activates (+) Cell motility [Cortesio 2011, PMID 21270128]
Downstream: PXN activates (+) GIT2. Extracted automatically from Kegg XML filespath:hsa04510
Downstream: PXN regulates (effect not stated) PTK2. Extracted automatically from Kegg XML filespath:hsa04510
Downstream: PXN activates (+) BCAR1. Extracted automatically from Kegg XML filespath:hsa04510
Interacts with: FYN (IP) [PMID 16713569]; EWSR1 (IP) [PMID 16713569]; PTK2B (IP) [PMID 9091579, 16713569]; GAPDH (IP) [PMID 16713569]; GAB1 (IP) [PMID 14665621]; TGFB1I1 (IP) [PMID 16713569]; TFCP2 (IP) [PMID 16713569]; TRIP6 (IP) [PMID 16713569]; TMPO (IP) [PMID 16713569]; PTPN1 [PMID 12799422]; COL8A1 (IP) [PMID 16713569]; TUBG1 (IP) [PMID 16713569]; CRK (IP) [PMID 12799422, 16713569]; AR [PMID 11518799]; GIT1 (IP) [PMID 16628223, 16713569]; NARS1 (IP) [PMID 16713569]; SRSF3 (IP) [PMID 16713569]; SRC (IP) [PMID 16713569]; PTBP1 (IP) [PMID 16713569]; EGFR (Y2H) [PMID 17145710]; RASA1 (IP) [PMID 16713569]; RNF5 (Y2H) [PMID 17145710]; CSK (IP) [PMID 14665621]; PTK2 (IP) [PMID 12065577, 16713569]; ARHGEF7 (IP) [PMID 103304]
Interacts with: VCL [PMID 7566975]; ABL1 (IP) [PMID 16713569]; ENO1 (IP) [PMID 16713569]; PTPN11 (IP) [PMID 14665621]; GIT2 (IP) [PMID 16628223]